Reduced miR-550a-3p leads to breast cancer initiation, growth, and metastasis by increasing levels of ERK1 and 2
Reduced miR-550a-3p leads to breast cancer initiation, growth, and metastasis by increasing levels of ERK1 and 2. Jar-Yi Ho, et al. Oncotarget. 2016 Aug 16;7(33):53853-53868. PMC5288226, F8

MiR-550a-3p exerts its tumor-suppressor role by directly targeting and repressing ERK1 and ERK2 and thereby suppresses the oncogenic ERK/RSK cascades, reducing cell viability, survival, migration, invasion, tumorigenesis, and metastasis in breast cancer cells.
